NMUR1 (neuromedin U receptor 1)
Signalling relations curated in SPIKE. Organism: Homo sapiens.

Member of: Rhodopsin-beta (family)